Organism: Saccharomyces cerevisiae
Source: iPTMnet
Note: the organism is that of the substrates

Substrates (phosphorylation sites) (19):
- RVS167 (amphiphysin): S299 (PhosphoGRID); S321 (PhosphoGRID); S379 (PhosphoGRID); T323 (PhosphoGRID); S299 (UniProt); S321 (UniProt); S379 (UniProt); PMID 12857883
- RIM15 (protein kinase RIM15): T1075 (PhosphoGRID); T1075 (UniProt); PMID 16308562, 18407956
- LCB4 (sphinganine kinase LCB4): S451 (PhosphoGRID); S451 (UniProt); S455 (UniProt); PMID 15598647, 17330950, 19684113, 19779198, 20702584
- RGA2 (GTPase-activating protein RGA2): S334 (PhosphoGRID); PMID 17853895
- PHO4 (phosphate-sensing transcription factor PHO4): S100 (PhosphoGRID); S114 (PhosphoGRID); S128 (PhosphoGRID); S152 (PhosphoGRID); S223 (PhosphoGRID); S100 (UniProt); S114 (UniProt); S128 (UniProt); S152 (UniProt); S223 (UniProt); PMID 11237614, 16825185, 8539622, 18407956, 19779198, 19795423, 19823750, 21177495, 14624238, 17330950, 10320381
- PCL5 (Pcl5p): T32 (PhosphoGRID); PMID 18794371
- SKP1 (SCF ubiquitin ligase subunit SKP1): S45 (PhosphoGRID); S47 (PhosphoGRID); PMID 19684113, 19779198, 21177495
- GLC8 (PP1-complex regulatory subunit GLC8): T118 (UniProt); PMID 12407105
- EDE1 (Ede1p): S1100 (PhosphoGRID); PMID 17287358, 17330950, 17563356, 18407956, 19684113, 19779198, 19795423, 19823750, 20702584, 21177495
- GCN4 (amino acid starvation-responsive transcription factor GCN4): T105 (PhosphoGRID); T165 (PhosphoGRID); T165 (UniProt); PMID 11331604, 12101234, 10712509
- PCL1 (Pcl1p): S43 (UniProt); T39 (UniProt); PMID 23264631
- GSY2 (glycogen (starch) synthase GSY2): S655 (PhosphoGRID); T668 (PhosphoGRID); S655 (UniProt); T668 (UniProt); PMID 10490639, 11875433, 12372297, 15665377, 17330950, 17563356, 18407956, 20489023, 20702584, 8226915, 8754836, 9584169 and 1 more
- PAR32 (Par32p): S36 (PhosphoGRID); S39 (PhosphoGRID); S49 (PhosphoGRID); PMID 17330950, 19684113, 19779198, 19795423, 19823750, 20702584, 21126336, 21177495, 15665377, 17563356, 18407956, 20489023
- NOT3 (CCR4-NOT core subunit NOT3): S450 (PhosphoGRID); T454 (PhosphoGRID); PMID 11875433, 17330950, 18407956, 19684113, 19779198, 19795423, 19823750, 20702584, 21126336, 21177495
- PHO80 (Pho80p): S234 (PhosphoGRID); S267 (PhosphoGRID); S234 (UniProt); S267 (UniProt); PMID 15057567
- ASK1 (Ask1p): S275 (PhosphoGRID); PMID 21177495
- SIC1 (cyclin-dependent protein serine/threonine kinase inhibiting protein SIC1): S76 (PhosphoGRID); T33 (PhosphoGRID); T5 (PhosphoGRID); T5 (UniProt); PMID 11734846, 20399186, 9334303, 9725902, 9346239
- SHS1 (septin SHS1): S259 (PhosphoGRID); S350 (PhosphoGRID); S355 (PhosphoGRID); S359 (PhosphoGRID); S374 (PhosphoGRID); S416 (PhosphoGRID); S441 (PhosphoGRID); S447 (PhosphoGRID); S460 (PhosphoGRID); S519 (PhosphoGRID); S520 (PhosphoGRID); S521 (PhosphoGRID); S522 (PhosphoGRID); S525 (PhosphoGRID); S529 (PhosphoGRID); S545 (PhosphoGRID); S63 (PhosphoGRID); T351 (PhosphoGRID); T369 (PhosphoGRID); T386 (PhosphoGRID); T454 (PhosphoGRID); T462 (PhosphoGRID); T530 (PhosphoGRID); T541 (PhosphoGRID); T6 (PhosphoGRID); PMID 18431499, 19779198, 18407956, 17563356, 20702584, 19684113, 21177495, 15665377, 17330950, 19795423, 19823750, 21126336
- ALE1 (lysophospholipid acyltransferase): S513 (PhosphoGRID); PMID 15665377, 17330950, 18407956, 19684113, 19779198, 19795423, 19823750, 20702584, 21177495

Enzyme: PHO85
